# ZKSCAN1
Organism: Homo sapiens
Identifier: P17029
Protein name: Zinc finger protein with KRAB and SCAN domains 1

Regulation collected from pathway and interaction resources:
- ATM (Serine-protein kinase ATM) acts on ZKSCAN1 [SPIKE; PMID 17525332]
- Binding partners, no direction known: ZSCAN32 [HINT, IntAct; PMID 33961781, 25416956, 31515488]

Intercellular roles and location: intracellular